MNXR164274: corrinoid adenosyltransferase EutT

Reaction: 2 adenosylcob(III)alamin (MNXM1104551) + 2 diphosphate (MNXM11) + an oxidized flavin (MNXM729100) + 2 phosphate (MNXM9) = 2 Vitamin B12r (MNXM1104738) + 2 ATP (MNXM3) + a reduced flavin (MNXM728238) + 2 H2O (WATER)
Not balanced or not checked.
Compounds:
- adenosylcob(III)alamin (MNXM1104551; chebi:18408), C72H100CoN18O17P, charge 0, SMILES CC1=CC2=C(C=C1C)[N+]1=CN2[C@H]2O[C@H](CO)[C@@H](OP(=O)([O-])O[C@H](C)CNC(=O)CC[C@@]3(C)C4=C(C)C5=[N+]6C(=CC7=[N+]8C(=C(C)C9=[N+]%10[C@@](C)([C@@H]([C@@H]3CC(N)=O)N4[Co-3]168%10C[C@H]1O[C@@H](N3C=NC4=C3N=CN=C4N)[C@H](O)[C@@H]1O)[C@@](C)(CC(N)=O)[C@@H]9CCC(N)=O)[C@@](C)(CC(N)=O)[C@@H]7CCC(N)=O)C(C)(C)[C@@H]5CCC(N)=O)[C@H]2O
- diphosphate (MNXM11; chebi:33019), HO7P2, charge -3, SMILES [H]OP(=O)([O-])OP(=O)([O-])[O-]
- an oxidized flavin (MNXM729100; chebi:60531), C12H8N4O2*, charge -1, SMILES [*]N1C2=CC(C)=C(C)C=C2N=C2C(=O)[N-]C(=O)N=C21
- phosphate (MNXM9; chebi:43474), HO4P, charge -2, SMILES [H]OP(=O)([O-])[O-]
- Vitamin B12r (MNXM1104738; seedM:cpd00423), C62H87CoN13O14P, charge -1, SMILES CC1=C(C)C=C2C(=C1)N1C=[N+]2[C@H]2O[C@H](CO)[C@@H](OP(=O)([O-])O[C@H](C)CNC(=O)CC[C@@]3(C)C4=C(C)C5=[N+]6C(=CC7=C(CCC(N)=O)[C@](C)(CC(N)=O)C8=C(C)C9=[N+]%10[C@@](C)([C@@H]([C@@H]3CC(N)=O)N4[Co-3]16%10N78)[C@@](C)(CC(N)=O)[C@@H]9CCC(N)=O)C(C)(C)[C@@H]5CCC(N)=O)[C@H]2O
- ATP (MNXM3; chebi:30616), C10H12N5O13P3, charge -4, SMILES NC1=NC=NC2=C1N=CN2[C@@H]1O[C@H](COP(=O)([O-])OP(=O)([O-])OP(=O)([O-])[O-])[C@@H](O)[C@H]1O
- a reduced flavin (MNXM728238; chebi:62787), C12H11N4O2*, charge 0, SMILES [*]N1C2=CC(C)=C(C)C=C2NC2=C1NC(=O)NC2=O
- H2O (WATER; mnx:WATER), H2O, charge 0, SMILES [H]O[H]
EC numbers: 2.5.1.154 (corrinoid adenosyltransferase EutT)

The same reaction in each source database:
- MetaCyc RXN-19336: 2 ATP + 2 cob(II)alamin + a [reduced flavoprotein] + 2 H2O => 2 adenosylcobalamin + 2 diphosphate + 2 phosphate + an [oxidized flavoprotein] + 2 H+
